MNXR157412: Fatty Acid Beta Oxidation (C8->C6), Mitochondrial

Reaction: octanoyl-CoA (MNXM1093479) + FAD (MNXM1364149) + CoA (MNXM727276) + NAD(+) (MNXM8) + H2O (WATER) = NADH (MNXM10) + hexanoyl-CoA (MNXM1103616) + acetyl-CoA (MNXM1104266) + FADH2 (MNXM1105762) + 3 H(+) (MNXM1)
Mass and charge balanced.

The same reaction in each source database:
- BiGG FAOXC8C6m (Fatty Acid Beta Oxidation (C8->C6), Mitochondrial): Acetyl-CoA + Flavin adenine dinucleotide reduced + H+ + Nicotinamide adenine dinucleotide - reduced + Hexanoyl-CoA (n-C6:0CoA) = Coenzyme A + Flavin adenine dinucleotide oxidized + H2O H2O + Nicotinamide adenine dinucleotide + Octanoyl-CoA (n-C8:0CoA)
- VMH FAOXC8C6m: Water + Nicotinamide adenine dinucleotide + Coenzyme A + Flavin adenine dinucleotide oxidized + Octanoyl-CoA (n-C8:0CoA) => h + Nicotinamide adenine dinucleotide - reduced + Acetyl-CoA + Flavin adenine dinucleotide reduced + Hexanoyl-CoA (n-C6:0CoA)
